Exchange and demand reactions in an unnamed organism
Subsystem of Haiman2020 - Pyruvate Kinase Regulatory Model of Erythrocyte Glycolysis (BioModels MODEL2012150002), a genome-scale metabolic model of an unnamed organism. It holds 9 reactions.

Boundary reactions, cytosol, leaves the system: AMP.

Boundary reactions, cytosol, both ways: Pyruvate; L-Lactate; D-Glucose; AMP; H+; H2O; Phosphate; Oxygen.